Relations of Homo sapiens SLC9A1 in Comparative Toxicogenomics Database, through Pathway Commons
This database curates links between chemicals and genes. Its gene-to-gene pairs are inferred by rule, often only because both genes are linked to the same chemical, so the cited papers may not show a direct effect.

SLC9A1 catalyses a step that precedes the step catalysed by ABCB1 [PMID 8917702, 15112361, 15967469, 16936711, 17483874, 17526808 and 8 more]; ABCB5 [PMID 15899824]; ABCC1 [PMID 20350534, 24161697]; ABCG2 [PMID 17938326, 27816545]; AKR1A1 [PMID 2536298, 2581505, 7631746, 8199403, 8595899, 10444453 and 4 more]; ATP7A [PMID 17510416]; CIAPIN1 [PMID 18389626]; KEAP1 [PMID 25841332]; POLR1H [PMID 14726695]; PPP1R1B [PMID 17470401]; RALBP1 [PMID 15386349]; RUNX3 [PMID 15756676]; SLC22A16 [PMID 15963465]; TP53 [PMID 31976328].
SLC9A1 changes the state of ABCC1 [PMID 15880572]; ALB [PMID 16211657, 17378599]; ANAPC2 [PMID 21903591]; AR [PMID 25752796]; ATM [PMID 22832221]; BAX [PMID 15131059]; BID [PMID 15505089, 15571967, 15799720, 15868924, 15870702, 15958570 and 11 more]; BIRC3 [PMID 15899819]; BIRC5 [PMID 17124180]; BRCA1 [PMID 22832221]; CARM1 [PMID 19351845]; CASP2 [PMID 14757846]; CASP3 [PMID 11779855, 15555623, 15557793, 15703961, 15799720, 15868924 and 84 more]; CASP7 [PMID 16024631, 17653088, 26208482]; CASP8 [PMID 12107157, 15703961, 15897917, 15981920, 16024631, 16868541 and 8 more]; CASP9 [PMID 15555623, 15557793, 16024631, 16311509, 16364925, 16687611 and 14 more]; CCAR1 [PMID 21903591, 30769864]; CCNA2 [PMID 16537896]; CCNB1 [PMID 16537896]; CCNE1 [PMID 25124555]; CDK1 [PMID 16537896]; CDKN1A [PMID 18269916, 19351845, 26025680]; CFTR [PMID 17762173]; CHEK1 [PMID 17991895]; CREBBP [PMID 19351845].
SLC9A1 changes the state of CYCS [PMID 15917298, 23300809]; DNMT1 [PMID 17065238, 17124180, 17991895]; E2F1 [PMID 25124555]; EHMT2 [PMID 17124180]; EIF2AK2 [PMID 29486283]; EIF2S1 [PMID 29486283]; ESR1 [PMID 19351845, 25752796]; ESR2 [PMID 25752796]; F2 [PMID 21865289]; FADD [PMID 17970047]; FAS [PMID 17970047]; FGF2 [PMID 21191669, 26800359]; FTL [PMID 12644586]; FTMT [PMID 12644586]; GATA1 [PMID 14623254]; GSTP1 [PMID 14623254]; H2AX [PMID 30769864]; HDAC1 [PMID 17124180]; HDAC2 [PMID 25124555]; HIF1A [PMID 19714248]; HIPK2 [PMID 19714248]; HMGB1 [PMID 27807322]; JUN [PMID 15880572, 19351845]; KDM8 [PMID 26025680]; LMNA [PMID 18840609].
SLC9A1 changes the state of MDM2 [PMID 19351845]; MSI1 [PMID 29486283]; NCOA2 [PMID 27773686]; NFKB1 [PMID 15555623]; NOLC1 [PMID 17129415]; NR1H4 [PMID 27773686]; PARP1 [PMID 10704466, 10766178, 15555623, 15557793, 15585644, 15870702 and 43 more]; PCNA [PMID 16537896]; PGR [PMID 25752796]; PRKCD [PMID 15917298, 19662097]; PTK2 [PMID 10766178, 11502879, 11779855, 12379319, 12628736, 12714334 and 96 more]; RB1 [PMID 16537896]; RBBP8 [PMID 22832221]; RBL2 [PMID 16537896]; RELA [PMID 15555623, 15899819, 18269916]; RELN [PMID 17065238]; RRM2B [PMID 26025680]; SP1 [PMID 17124180, 19351845, 22293659]; SV2C [PMID 21191669, 30016653]; TF; THBS1 [PMID 16962673]; THRA [PMID 25752796]; THRB [PMID 25752796]; TNFRSF10B [PMID 19714248]; TOP2A [PMID 22293659].
SLC9A1 changes the state of TP53 [PMID 15141020, 17124180, 18775851, 19351845, 22010212, 26025680 and 1 more]; TP73 [PMID 25124555].
SLC9A1 controls production of doxorubicin.
SLC9A1 is affected by 17beta-estradiol [PMID 22574217]; 2-methylcholine [PMID 21179406]; 8-Br-cAMP [PMID 22079614]; Aflatoxin B2 alpha [PMID 30157460]; Arsenic [PMID 25304211]; Arsenic Trioxide [PMID 20458559]; CGP 52608 [PMID 28238834]; Copper [PMID 20931265]; Delta(9)-tetrahydrocannabinol [PMID 29691375]; FR900359 [PMID 37730182]; Licochalcone B [PMID 33647349]; Resveratrol [PMID 21191669]; afimoxifene [PMID 21233418]; aflatoxin B1 [PMID 30157460]; all-trans-retinoic acid [PMID 33167477]; aristolochic acid A [PMID 33212167]; benzo[a]pyrene [PMID 16269432, 22228805, 27901495, 32234424]; benzo[e]pyrene [PMID 30157460]; bisphenol A [PMID 31601247, 34186270]; cadmium atom [PMID 35301059]; cadmium dichloride [PMID 12160620, 12760830]; cyclosporin A [PMID 20106945, 25562108]; dicrotophos [PMID 28302478]; disodium selenite [PMID 24383545]; doxorubicin [PMID 29803840].
SLC9A1 is affected by endosulfan [PMID 26615145]; estrogen [PMID 21233418]; ethylisopropylamiloride [PMID 12562776, 16884771, 17552965, 21763398]; formaldehyde [PMID 23649840]; gold molecular entity [PMID 34973136]; methapyrilene [PMID 30157460]; nickel atom [PMID 25583101]; ozone [PMID 35430440]; paclitaxel [PMID 12796407]; paracetamol [PMID 22230336, 29067470, 33387578]; pentanal [PMID 26079696]; perfluorononanoic acid [PMID 32588087]; phloretin [PMID 12765964]; quercetin [PMID 20596804]; sodium arsenite [PMID 12760830]; tebuconazole [PMID 30458266]; thiosemicarbazone [PMID 20931265]; troglitazone [PMID 15501982]; urethane [PMID 28818685]; valproic acid [PMID 25979313, 28001369]; zidovudine [PMID 24292225]; zinc dichloride [PMID 18947441].
SLC9A1 is in a complex with RORA.